Pathway figure: Adenosine pathway mediates immune suppression
Paper: The role of adenosinergic pathway in human autoimmune diseases. Ke Dong, et al. Immunol Res. 2016;64(5):1133-1141. PMC5126201, F1
Text mining of the figure suggests these Homo sapiens genes: ADA, ADO, APC

Caption: Adenosine pathway mediates immune suppression. A scheme illustrates the generation of adenosine and the adenosine receptor signaling pathway that mediates immune suppression. Adenosine is generated from degradation of ATP by CD39 & CD73. The adenosine pathway mediates the immune suppression by regulating the function of immune cells, such as T cells, dendritic cells and macrophages
